CAVIN1: pathway-derived functional interactions
Reactome functional interaction network. Organism: Homo sapiens.

- CAVIN1 is functionally linked, without direction, to [same complex, shared input] CCNH, CDK7, ERCC2, ERCC3, GTF2H1, GTF2H2, GTF2H3, GTF2H4, GTF2H5, MNAT1, POLR1A, POLR1B, POLR1C, POLR1D, POLR1E, POLR1F, POLR1G, POLR1H, POLR2E, POLR2F, POLR2H, POLR2K, POLR2L, TAF1A, TAF1B, TAF1C, TAF1D, TBP, TTF1, UBTF.